MNXR203607: reaction in the MetaNetX namespace

Reaction: a 5'-end phospho-ribonucleoside in mRNA (MNXM1091138) + UDP-N-acetyl-alpha-D-glucosamine (MNXM1104529) = a 5'-end N-acetyl-alpha-D-glucosamine-diphospho-uridyl-ribonucleoside in mRNA (MNXM1563514) + H2O (WATER)
Not balanced or not checked.
Compounds:
- a 5'-end phospho-ribonucleoside in mRNA (MNXM1091138; rheaG:15692)
- UDP-N-acetyl-alpha-D-glucosamine (MNXM1104529; chebi:57705), C17H25N3O17P2, charge -2, SMILES CC(=O)N[C@H]1[C@@H](OP(=O)([O-])OP(=O)([O-])OC[C@H]2O[C@@H](N3C=CC(=O)NC3=O)[C@H](O)[C@@H]2O)O[C@H](CO)[C@@H](O)[C@@H]1O
- a 5'-end N-acetyl-alpha-D-glucosamine-diphospho-uridyl-ribonucleoside in mRNA (MNXM1563514; rheaG:19932)
- H2O (WATER; mnx:WATER), H2O, charge 0, SMILES [H]O[H]

The same reaction in each source database:
- Rhea 82603: a 5'-end N-acetyl-alpha-D-glucosamine-diphospho-uridyl-ribonucleoside in mRNA + H2O = a 5'-end phospho-ribonucleoside in mRNA + UDP-N-acetyl-alpha-D-glucosamine + H(+)
